MNXR173701: D-glucuronate:NAD+ 1-oxidoreductase

Reaction: NADH + D-glucarate + 2 H(+) = beta-D-glucuronate + NAD(+) + H2O
Mass and charge balanced.
Compounds:
- NADH (MNXM10; chebi:57945), C21H27N7O14P2, charge -2, SMILES NC(=O)C1=CN([C@@H]2O[C@H](COP(=O)([O-])OP(=O)([O-])OC[C@H]3O[C@@H](N4C=NC5=C4N=CN=C5N)[C@H](O)[C@@H]3O)[C@@H](O)[C@H]2O)C=CC1
- D-glucarate (MNXM1107695; chebi:30612), C6H8O8, charge -2, SMILES O=C([O-])[C@@H](O)[C@@H](O)[C@H](O)[C@@H](O)C(=O)[O-]
- H(+) (MNXM1; mnx:PROTON), H, charge 1, SMILES [H+]
- beta-D-glucuronate (MNXM728682; chebi:85313), C6H9O7, charge -1, SMILES O=C([O-])[C@H]1O[C@@H](O)[C@H](O)[C@@H](O)[C@@H]1O
- NAD(+) (MNXM8; chebi:57540), C21H26N7O14P2, charge -1, SMILES NC(=O)C1=CC=C[N+]([C@@H]2O[C@H](COP(=O)([O-])OP(=O)([O-])OC[C@H]3O[C@@H](N4C=NC5=C4N=CN=C5N)[C@H](O)[C@@H]3O)[C@@H](O)[C@H]2O)=C1
- H2O (WATER; mnx:WATER), H2O, charge 0, SMILES [H]O[H]
EC numbers: 1.1.1.-; 1.1.1.203 (uronate dehydrogenase)

The same reaction in each source database:
- ModelSEED rxn16285 (D-glucuronate:NAD+ 1-oxidoreductase; D-glucuronate dehydrogenase; R09447): H2O + NAD + beta-D-Glucuronic acid = NADH + 2 H+ + Glucarate
